SynGO synapse annotation of CASK
Organism: Bos taurus
Type: Gene Ontology causal activity model
Rationale: Fig.4 shows that Cask is localized in close vicinity to the active zone protein RIM1/2 in ribbon and conventional synapses.. Experimental description: This study used bovine retina.
Gene products: CASK

Annotated activities:
1. activity of CASK [confocal microscopy, immunodetection assay: PMID 25123431]
   occurs in: presynapse (part of retina) [PMID 25123431]